Caption: Metabolic profile of aerobically growing wild-type strain C. glutamicum ATCC 31831. Relative abundance of metabolic intermediates in C. glutamicum cells during aerobic growth in BT medium containing either d-glucose (open columns) or l-arabinose (gray columns) as the sole carbon source are shown. For the profiling experiment, the wild-type strain was grown aerobically to late log phase in A medium containing d-glucose (20 g/L) and l-arabinose (20 g/L), and the culture was then inoculated to an initial OD600 of 0.2 into BT medium containing either d-glucose (20 g/L) or l-arabinose (20 g/L) as the sole carbon source. The cells were harvested at mid log phase (OD600 = 1.5) and subjected to metabolic profiling. Data are presented as average ± standard deviation calculated from the results of triplicate individual experiments. Single and double asterisks indicate p values of < 0.05 and < 0.01, respectively
Paper: Metabolome analysis-based design and engineering of a metabolic pathway in Corynebacterium glutamicum to match rates of simultaneous utilization of d-glucose and l-arabinose. Hideo Kawaguchi, et al. Microb Cell Fact. 2018;17:76. PMC5956887, F3
Pathway figure: Metabolic profile of aerobically growing wild-type strain C
